Metabolic pathways of polyamines
Polyamine metabolism and anti-tumor immunity. Jing-Yi Wu, et al. Front Immunol. 2025;16(NA). PMC11876390, F1

Metabolic pathways of polyamines. This figure illustrates the pathways of polyamine synthesis and catabolism. Ornithine, the precursor of polyamines, can originate from three pathways: the de novo synthesis pathway (blue), which predisposes to cancer; the creatine synthesis pathway (orange); and the urea cycle pathway (purple), which are the primary sources of ornithine in normal tissues. Figure created using BioRender.com. ADH, aldehyde dehydrogenase; AMD1, adenosylmethionine decarboxylase 1; ARG, arginase; ASL, argininosuccinatelyase; ASS1, argininosuccinate synthase 1; CPS1, carbamoyl-phosphate synthase 1; DAO, diamine oxidase; DHPS, deoxyhypusine synthase; DOHH, deoxyhypusine hydroxylase; GATM, glycine amidinotransferase; MAT2, methionine adenosyltransferase; OAT, ornithine aminotransferase; ODC, ornithine decarboxylase 1; OTC, ornithine transcarbamoylase; P5CS, pyrroline-5-carboxylate synthase; P5CDH, pyrroline-5-carboxylate dehydrogenase; PAOX, polyamine oxidase; SMOX, spermine oxidase; SMS, spermine synthase; SRM, spermidine synthase; SSAT, spermidine/spermine N1-acetyltransferase 1

Candidate Homo sapiens genes, from OCR of the figure and alias matching: OTC, GATM, OAT, ARG2, PAOX, SRM, EIF5A, DHPS, DOHH, ASL, DAO, SMS
